MNXR182502: Salicylaldehyde dehydrogenase

Reaction: salicylaldehyde + NADP(+) + H2O = 2 H(+) + salicylate + NADPH
Mass and charge balanced.

The same reaction in each source database:
- ModelSEED rxn37855 (Salicylaldehyde dehydrogenase; RXNQT-4369.c): H2O + NADP + Salicylaldehyde = NADPH + 2 H+ + SALC
